Organism: Homo sapiens
Category: Metabolic

## Summary
Metabolites of Cladribine are predicted with biotransformer.

## Proteins
Cytochrome P450 3A4 (CYP3A4, P08684)

## Compounds and other labels in the diagram
Cladribine; Liver

## References
PMID 35536252, PMID 11181494, PMID 3460094, PMID 3267210

Pathway: Cladribine Predicted Metabolism Pathway (SMP0174518, PW176193)